Relations of Homo sapiens RIGI in PhosphoSitePlus, through Pathway Commons

RIGI has its phosphorylation controlled by CSNK2A1 [PMID 21068236, 23749302, 26354181, 28132841]; DAPK1 [PMID 20071582, 20406818, 21068236, 22114345, 22424773, 23264040 and 9 more]; IKBKE [PMID 21068236, 23749302, 26354181]; PRKCA [PMID 20071582, 20406818, 22114345, 23063562, 23264040, 23499489 and 9 more].